L21_leader - Staphylococcaceae
Staphylococcaceae, RegPrecise 3

Biological process: Ribosome biogenesis
Regulator family: RF00559
Regulator type: RNA regulatory element
Genomes: Staphylococcus epidermidis ATCC 12228 (3 genes); Staphylococcus haemolyticus JCSC1435 (3 genes); Staphylococcus saprophyticus subsp. saprophyticus ATCC 15305 (3 genes); Staphylococcus carnosus subsp. carnosus TM300 (3 genes); Macrococcus caseolyticus JCSC5402 (2 genes); Staphylococcus capitis SK14 (3 genes)

Regulated gene orthologs, most conserved first:
- rplU (LSU ribosomal protein L21p): 6 of 6 genomes (SE1330, SH1273, SSP1112, Sca_1258a, MCCL_1285, STACA0001_2373)
- ysxB (FIG139598: Potential ribosomal protein): 6 of 6 genomes (SE1329, SH1274, SSP1113, Sca_1257, MCCL_1284, STACA0001_2374)
- rpmA (LSU ribosomal protein L27p): 5 of 6 genomes (SE1328, SH1275, SSP1114, Sca_1256, STACA0001_2375)
